Organism: Bifidobacterium breve DSM 20213
Source: RegPrecise 3
Regulator type: Transcription factor
Size: 14 genes in 12 operons
Method: comparative genomics reconstruction; positions are relative to the first gene's start codon

Regulated operons:
- malR3. Sites: TTGACAACGTTTGCAA at -240 (score 5.5); CTGCATACGTTCGCAA at -175 (score 5). Genes: malR3 (BIFBRE_01915): Transcriptional regulator of maltose/maltodextrin utilization, LacI family.
- pgi. Site: GTGCAATCGATGTCAT at -141 (score 4.3). Genes: pgi (BIFBRE_02204): Glucose-6-phosphate isomerase (EC 5.3.1.9).
- malE. Sites: TTGCCAACGCTTGCAT at -209 (score 4.8); ATGCCATCGTTTGCAA at -109 (score 5.1). Genes: malE (BIFBRE_00012): Maltose/maltodextrin ABC transporter, substrate binding protein.
- malE1. Sites: CTGCATACGTATGCAA at -187 (score 5.2); CTGAAAACGTGTGCAT at -60 (score 4.9). Genes: malE1 (BIFBRE_01910): Maltose/maltodextrin ABC transporter, substrate binding protein.
- malQ. Site: TTGCAATCGTTGTCAA at -121 (score 5.2). Genes: malQ (BIFBRE_01907): 4-alpha-glucanotransferase (amylomaltase) (EC 2.4.1.25).
- malR2-aglA. Site: ATGCAAACGATGTCAA at -240 (score 5). Genes: malR2 (BIFBRE_01901): Transcriptional regulator of maltose/maltodextrin utilization, LacI family; aglA (BIFBRE_01900): Alpha-glucosidase (EC 3.2.1.20).
- malF-malG. Site: TTACAAACGTTTGCAG at -239 (score 5.2). Genes: malF (BIFBRE_00014): Maltose/maltodextrin ABC transporter, permease protein 1; malG (BIFBRE_00015): Maltose/maltodextrin ABC transporter, permease protein 2.
- malR1. Site: CTGCAAACGTTTGTAA at -108 (score 5.2). Genes: malR1 (BIFBRE_00013): Transcriptional regulator of maltose/maltodextrin utilization, LacI family.
- ppgK. Site: ATGCACACGTTTGCAC at -26 (score 4.9). Genes: ppgK (BIFBRE_00575): Polyphosphate glucokinase (EC 2.7.1.63).
- aapA. Sites: TTGCGAACGTATGCAG at -157 (score 5); TTGCAAACGTTGTCAA at -92 (score 5.5). Genes: aapA (BIFBRE_01916): Alpha-amylase EC 3.2.1.1 / Pullulanase (EC 3.2.1.41).
- malQ1. Site: TTGCAAACGTAAGCAT at -67 (score 5.1). Genes: malQ1 (BIFBRE_00256): 4-alpha-glucanotransferase (amylomaltase) (EC 2.4.1.25).
- agl3. Sites: ATGCACACGTTTTCAG at -212 (score 4.9); TTGCATACGTATGCAG at -85 (score 5.2). Genes: agl3 (BIFBRE_01909): Alpha-glucosidase.

Regulon: MalR1/MalR2/MalR3 regulon
Biological process: Maltose utilization; Maltodextrin utilization
Effector: Maltose
Regulator family: LacI
Regulator locus tag: BIFBRE_01901, BIFBRE_01915, BIFBRE_00013
Regulog: MalR1/MalR2/MalR3 - Bifidobacteriaceae
